# acetaldehyde:NAD+ oxidoreductase
KEGG reaction R00710

[Equation]
Acetaldehyde + NAD+ + H2O <=> Acetate + NADH + H+

[Compounds]
* H2O (C00001, H2O)
* NAD+ (C00003, C21H28N7O14P2)
* NADH (C00004, C21H29N7O14P2)
* Acetate (C00033, C2H4O2)
* H+ (C00080, H)
* Acetaldehyde (C00084, C2H4O)

[Substrate-product pairs]
* NAD+ / NADH (RC00001)
* Acetate / Acetaldehyde (RC00047)

[Pathways]
* Glycolysis / Gluconeogenesis (map00010)
* Pyruvate metabolism (map00620)
* Metabolic pathways (map01100)
* Biosynthesis of secondary metabolites (map01110)
* Microbial metabolism in diverse environments (map01120)

[Enzymes]
* aldehyde dehydrogenase (NAD+) (EC 1.2.1.3)
* aldehyde dehydrogenase [NAD(P)+] (EC 1.2.1.5)

[Orthologs]
* aldehyde dehydrogenase (NAD+) (ALDH, K00128): human ALDH2, ALDH1B1, ALDH3A2; budding yeast ALD5, HFD1, ALD3, ALD2, ALD4, ALD6; Arabidopsis ALDH2B7, ALDH3H1, ALDH2B4, ALDH22A1, ALDH3I1, ALDH3F1
* aldehyde dehydrogenase family 9 member A1 (ALDH9A1, K00149): human ALDH9A1
* aldehyde dehydrogenase family 7 member A1 (ALDH7A1, K14085): human ALDH7A1; Arabidopsis ALDH7B4
* alcohol / (R,R)-butanediol / aldehyde dehydrogenase (adh, K28615)

[Comment]
* NADP+ (ec 1.2.1.5, see R00711)

[Cross-references]
* RHEA: 25297
